Operon: qcrA to qcrC operon
Species: Bacillus subtilis 168
Database: SubtiWiki

Genes in order:
1. qcrA (BSU_22560): menaquinol:cytochrome c oxidoreductase (iron-sulfur subunit)
2. qcrB (BSU_22550): menaquinol:cytochrome c oxidoreductase (cytochrome b subunit)
3. qcrC (BSU_22540): menaquinol:cytochrome c oxidoreductase (cytochrome b/c subunit)

Repressed by: abrB, ccpA
Activated by: resD
Sigma factor: sigA
